Caption: Fatty acid biosynthesis in rice. Fatty acids that no longer increase and those that continue to increase after TMIN exceeds 24 °C are highlighted in red and blue boxes, respectively. Dashed boxes indicate precursors or upstream pathway of Fatty acid biosynthesis. (For interpretation of the references to colour in this figure legend, the reader is referred to the web version of this article.)
Paper: Multi-year field evidence for minimum nighttime temperature thresholds in rice fatty acid composition during grain filling. Wenjie Yu, et al. Food Chem X. 2026 Apr;35(NA). PMC13068580, F6
Pathway figure: Fatty acid biosynthesis in rice
